Pathway figure: Proposed mechanistic cycle
Paper: Nickel-catalyzed electrochemical carboxylation of unactivated aryl and alkyl halides with CO2. Guo-Quan Sun, et al. Nat Commun. 2021;12:7086. PMC8648755, F8

Caption: Proposed reaction pathway is started up via the electro-generated Ni(0) species.
